Pathways of one-carbon metabolism
The Search for Genetic Polymorphisms in the Homocysteine/Folate Pathway That Contribute to the Etiology of Human Neural Tube Defects. Anne M. Molloy, et al. Birth Defects Res A Clin Mol Teratol. 2009 Apr;85(4):285-294. PMC6129971, F1

Pathways of one-carbon metabolism. Folate cofactors are used in the distribution of one-carbon units across two distinct metabolic cycles, one relating to the de novo synthesis of DNA and the other involved in providing methyl groups for at least 40 different methyltransferase reactions. In the DNA synthesis cycle, formyl derivatives of tetrahydrofolate (THF) are used in de novo purine biosynthesis. In de novo pyrimidine biosynthesis, 5,10-methyleneTHF is required in the conversion of deoxyuridine monophosphate (dUMP) to deoxythymidine monophosphate (dTMP). Thus folate cofactors play an essential role in cellular proliferation. The THF cofactor pool also provides a continuous supply of methyl groups for biologic methylation reactions via the conversion of homocysteine to methionine, using 5-methylTHF as the methyl donor, with vitamin B12-dependent methionine synthase (MS) transferring the methyl group to homocysteine. (In liver and kidney homocysteine is also remethylated to methionine through an alternative folate-independent pathway involving betaine homocysteine methyltransferase.) Methionine is then converted to S-adenosylmethionine (SAM), the cosubstrate of all methyltransferase enzymes. This cycle is completed by the regeneration of homocysteine from S-adenosylhomocysteine (SAH), the coproduct of the methylation process. Methylenetetrahydrofolate reductase (MTHFR) catalyzes the irreversible conversion of 5,10-methyleneTHF to 5-methylTHF, thereby committing one-carbon units to methylation reactions and away from DNA synthesis. Mitochondrial and cytosolic folate-linked metabolism of serine and formate generate the majority of one-carbon groups for all of these processes. In addition to all of the enzymes involved in folate pathways, the reduced folate carrier (RFC), folate receptors (FRs), proton coupled folate transporter (PCFT), and mitochondrial folate transporter (MFT) play key roles in maintaining folate concentrations within the cell.

Possible Homo sapiens genes, matched automatically to the figure's text: MTHFR, HLA-DRB1, VIT
